epi-Isozizaene (cpd14985) in ModelSEED biochemistry

formula C15H24, charge 0, mass 204.0; SMILES CC1=C2CC[C@H](C)[C@]23CC[C@@H](C3)C1(C)C; InChIKey CYLSPJUZBPWJGC-ITDIGPHOSA-N

Synonyms: (+)-epi-isozizaene; (+)-epi-Isozizaene; (1R,2S,8S)-2,6,7,7-tetramethyltricyclo[6.2.1.0(1,5)]undec-5-ene; (3S,3aR,6S)-3,7,7,8-tetramethyl-2,3,4,5,6,7-hexahydro-1H-3a,6-methanoazulene

KEGG C16269; MetaCyc CPD-9959; ChEBI 51458

Formed in:
- Farnesyldiphosphate <=> PPi + epi-Isozizaene (rxn07621, EC 4.2.3.37)
Consumed in:
- NADPH + O2 + H+ + epi-Isozizaene => H2O + NADP + (5S)-Albaflavenol (rxn15821, EC 1.14.13.106)
- NADPH + O2 + H+ + epi-Isozizaene => H2O + NADP + (5R)-Albaflavenol (rxn15823, EC 1.14.13.106)
- 2 NADPH + 2 O2 + 2 H+ + epi-Isozizaene => 3 H2O + 2 NADP + Albaflavenone (rxn23461, EC 1.14.13.106)
- O2 + 2 H+ + epi-Isozizaene + 2 reduced [2Fe-2S]-[ferredoxin] <=> H2O + (5S)-Albaflavenol + 2 oxidized [2Fe-2S]-[ferredoxin] (rxn49727)
- O2 + 2 H+ + epi-Isozizaene + 2 reduced [2Fe-2S]-[ferredoxin] <=> H2O + (5R)-Albaflavenol + 2 oxidized [2Fe-2S]-[ferredoxin] (rxn49729)
- 2 O2 + 4 H+ + epi-Isozizaene + 4 reduced [2Fe-2S]-[ferredoxin] <=> 3 H2O + Albaflavenone + 4 oxidized [2Fe-2S]-[ferredoxin] (rxn50074)
- O2 + 2 H+ + epi-Isozizaene + 2 Reduced-ferredoxins <=> H2O + (5R)-Albaflavenol + 2 Oxidized-ferredoxins (rxn58318)
- 2 O2 + 4 H+ + epi-Isozizaene + 4 Reduced-ferredoxins <=> 3 H2O + Albaflavenone + 4 Oxidized-ferredoxins (rxn58375)
- O2 + 2 H+ + epi-Isozizaene + 2 Reduced-ferredoxins <=> H2O + (5S)-Albaflavenol + 2 Oxidized-ferredoxins (rxn60581)